Ligand: SLC6A9+SHMT1
Organism: Homo sapiens

Receptors in cell-cell communication lists:
- GLRA1+GLRB: listed by CellChatDB v2; Glycine signalling; non-protein signaling; PMID 9131721
- GLRA2 (Glycine receptor subunit alpha-2): listed by CellChatDB v2; Glycine signalling; non-protein signaling; PMID 9131721